UDP-3-O-acylglucosamine N-acyltransferase (gene LPXD, UniProt B9KGF3, HMDBP13801)

Organism: Campylobacter lari RM2100
EC: 2.3.1.191
Specific function: Catalyzes the N-acylation of UDP-3-O-acylglucosamine using 3-hydroxyacyl-ACP as the acyl donor. Is involved in the biosynthesis of lipid A, a phosphorylated glycolipid that anchors the lipopolysaccharide to the outer membrane of the cell.
Domains: Hexapep; (PF00132), LpxD (PF04613)

Associated metabolites
Lipopolysaccharide

Pathways
Lipopolysaccharide biosynthesis (map00540); LPS lipid A biosynthesis

Gene Ontology
Biological process: lipid A biosynthetic process
Molecular function: N-acyltransferase activity

References
PMID 18713059